One subsystem of Published model iRS605_fixed, a genome-scale metabolic model of an organism that the file does not name: 10 reactions.
The model file names no subsystems; reactions are grouped by the subsystem or pathway that their identifiers have in BiGG, VMH, KEGG or MetaCyc, so a group may be only a fragment of its pathway.

1. alkaline phosphatase (Dihydroneopterin), EC 3.1.3.1
   2-Amino-4-hydroxy-6-(erythro-1,2,3-trihydroxypropyl)dihydropteridine triphosphate + 3 H2O => 2-Amino-4-hydroxy-6-(D-erythro-1,2,3-trihydroxypropyl)-7,8-dihydropteridine + 2 H+ + 3 Phosphate  (cytosol)

2. dihydrofolate reductase
   7,8-Dihydrofolate + NADP+ <=> Folate + NADPH  (cytosol)

3. Glycolaldehyde dehydrogenase, EC 1.2.1.21
   Glycolaldehyde + H2O + NAD+ => Glycolate + 2 H+ + NADH  (cytosol)

4. 2-amino-4-hydroxy-6-hydroxymethyldihydropteridine diphosphokinase
   2-Amino-4-hydroxy-6-hydroxymethyl-7,8-dihydropteridine + ATP => 2-Amino-4-hydroxy-6-hydroxymethyl-7,8-dihydropteridine diphosphate + AMP + H+  (cytosol)

5. formyltetrahydrofolate deformylase, EC 3.5.1.10
   10-Formyltetrahydrofolate + H2O => Formate + H+ + 5,6,7,8-Tetrahydrofolate  (cytosol)

6. Glycine Cleavage System, EC 1.4.4.2, 1.8.1.4, 2.1.2.10
   Glycine + NAD+ + 5,6,7,8-Tetrahydrofolate => CO2 + 5,10-Methylenetetrahydrofolate + NADH + Ammonium  (cytosol)

7. methylenetetrahydrofolate dehydrogenase (NADP), EC 1.5.1.5
   5,10-Methylenetetrahydrofolate + NADP+ <=> 5,10-Methenyltetrahydrofolate + NADPH  (cytosol)

8. methenyltetrahydrofolate cyclohydrolase, EC 1.5.1.15, 3.5.4.9
   H2O + 5,10-Methenyltetrahydrofolate <=> 10-Formyltetrahydrofolate + H+  (cytosol)

9. 5,10-methylenetetrahydrofolate reductase (NADH), EC 1.5.1.20
   2 H+ + 5,10-Methylenetetrahydrofolate + NADH => 5-Methyltetrahydrofolate + NAD+  (cytosol)

10. Tetrahydrofolate:L-glutamate gamma-ligase (ADP-forming), EC 6.3.2.17
   ATP + L-Glutamate + 5,6,7,8-Tetrahydrofolate <=> ADP + H+ + Phosphate + Tetrahydrofolyl-[Glu](2)  (cytosol)

Subsystem: Folate Metabolism